# ModE2 regulon

Organism: Sphingomonas wittichii RW1
Source: RegPrecise 3
Regulator type: Transcription factor
Regulation mode: repressor (activator)
Size: 3 genes in 1 operons
Method: comparative genomics reconstruction; positions are relative to the first gene's start codon

Regulated operons:
- modA-modB-modC. Site: GCCATATATTATGGGATATAGC at -54 (score 5.2). Genes: modA (Swit_4418): Molybdate ABC transporter, substrate-binding protein; modB (Swit_4417): Molybdate ABC transporter, permease protein; modC (Swit_4416): Molybdate ABC transporter, ATP-binding protein.

Biological process: Molybdenum homeostasis
Effector: Molybdate
Regulator family: ModE
Regulator locus tag: Swit_4419
Regulog: ModE2 - Sphingomonadales
